Target: STAT5A
Organism: Homo sapiens
Identifier: P42229
Protein name: Signal transducer and activator of transcription 5A

Regulation collected from pathway and interaction resources:
JAK2 (Tyrosine-protein kinase JAK2) activates STAT5A [BioGRID, Cui2007, HINT, HPRD, HPRD-phos, KEGG, KEGG-MEDICUS, Kinexus, Lit-BM-17, NCI-PID, PhosphoNetworks, PhosphoPoint, PhosphoSite, REACH, SIGNOR, SignaLink3, Sparser, Wang, dbPTM, iPTMnet, phosphoELM; PMID 34197875, 7925280, 9047382, 11413148, 16497976, 17016520, 17389395, 8617237, 9575217, 11641791, 15256422, 17081983, 15504549, 28676702, 30847297, 15795318, 18988627, 21071413, 23331499, 12529425, 18083107, 19534553]
LCK (Tyrosine-protein kinase Lck) activates STAT5A [HPRD, PhosphoPoint, PhosphoSite, Wang, iPTMnet, phosphoELM; PMID 10825200, 11046040, 11254359, 11641791, 12060651, 12456798, 12879454, 12970160, 14522994, 18250158, 19923221, 20667852, 21716071, 22177802, 22442148, 25885255, 29228564, 31697835, 34021045, 9573010, 9813040]
MAPK3 (Mitogen-activated protein kinase 3) activates STAT5A [ACSN, HPRD, Kinexus, PhosphoNetworks, PhosphoPoint, PhosphoSite, SIGNOR, SignaLink3, iPTMnet, phosphoELM; PMID 18775330, 8226933, 8388392, 9604935, 10194762, 12091337, 9804779, 12407017, 20508164, 24263804, 31932645, 34188118, 17502367, 18988627, 23331499]
SRC (Proto-oncogene tyrosine-protein kinase Src) activates STAT5A [BEL-Large-Corpus, CancerCellMap, Cui2007, HPRD, NCI-PID, NetPath, PhosphoPoint, PhosphoSite, REACH, RLIMS-P, SIGNOR, SPIKE, Sparser, Wang, iPTMnet, phosphoELM; PMID 10358079, 11413148, 11641791, 17081983, 7925280, 8617237, 15212693, 15702476, 22090359, 31752278, 16189514]
MAPK1 (Mitogen-activated protein kinase 1) activates STAT5A [ACSN, HPRD, Kinexus, Lit-BM-17, PhosphoNetworks, PhosphoPoint, PhosphoSite, SIGNOR, iPTMnet, phosphoELM; PMID 18775330, 8226933, 8388392, 9604935, 10194762, 10996427, 12091337, 9804779, 25241761]
BTK (Tyrosine-protein kinase BTK) activates STAT5A [HPRD, HPRD-phos, InnateDB, PhosphoPoint, PhosphoSite, SIGNOR, iPTMnet, phosphoELM; PMID 11413148, 16497976, 17016520, 17389395, 7925280, 8617237, 11641791, 17081983]
EGFR (Epidermal growth factor receptor) activates STAT5A [CancerCellMap, HINT, HPRD, IntAct, KEGG, Lit-BM-17, NetPath, PhosphoPoint, SIGNOR, SPIKE, SignaLink3, Wang; PMID 10358079, 24135280, 24658140, 25402006, 31980649, 16729043, 18586824, 23331499]
JAK3 (Tyrosine-protein kinase JAK3) activates STAT5A [BioGRID, HINT, HPRD, KEGG-MEDICUS, PhosphoPoint, PhosphoSite, SIGNOR, SPIKE, SignaLink3, Wang, iPTMnet, phosphoELM; PMID 18250158, 10037026, 9047382, 19088846, 19414780, 16189514, 23331499, 7777534]
PTPN11 (Tyrosine-protein phosphatase non-receptor type 11) activates (majority of sources) or inhibits STAT5A [BioGRID, DEPOD, HPRD, SPIKE, SignaLink3, Wang; PMID 12060651, 10617656, 12237455, 12220225, 16189514, 18508557, 23331499]
EP300 (Histone acetyltransferase p300) activates STAT5A [HINT, HPRD, Lit-BM-17, SPIKE, Wang; PMID 9773981, 14726487, 9989503, 21988832, 26504087, 15509516]
LYN (Tyrosine-protein kinase Lyn) activates STAT5A [BEL-Large-Corpus, HPRD, PhosphoSite, Wang, iPTMnet, phosphoELM; PMID 11413148, 11641791, 17081983, 7925280, 8617237, 15212693]
ERBB4 (Receptor tyrosine-protein kinase erbB-4) activates STAT5A [BEL-Large-Corpus, BioGRID, HPRD, KEGG, PhosphoPoint, SIGNOR, SPIKE, SignaLink3, Sparser, Wang; PMID 15534001, 10508857, 15863494, 16729043, 23331499]
PTPN2 (Tyrosine-protein phosphatase non-receptor type 2) activates (majority of sources) or inhibits STAT5A [DEPOD, HPRD, NCI-PID, SIGNOR, SignaLink3, Wang; PMID 11773439, 15588985, 11909529, 15780598, 23331499]
ABL1 (Tyrosine-protein kinase ABL1) activates STAT5A [KEGG, RLIMS-P, SPIKE, Sparser, Wang; PMID 24836440, 31503360, 20841568, 8940193]
EPOR (Erythropoietin receptor) activates STAT5A [HINT, HPRD, Lit-BM-17, REACH, Wang; PMID 10374881, 15644415, 8977232, 27752093]
IL2RB (Interleukin-2 receptor subunit beta) activates STAT5A [HINT, HPRD, NetPath, SPIKE, Wang; PMID 10602027, 21516110, 8631883, 16189514]
JAK1 (Tyrosine-protein kinase JAK1) activates STAT5A [HPRD, KEGG, KEGG-MEDICUS, Lit-BM-17, PhosphoPoint, PhosphoSite, SPIKE, Wang; PMID 11722592, 9047382, 10781830, 16741510]
IL7R (Interleukin-7 receptor subunit alpha) activates STAT5A [HPRD, InnateDB, NetPath, Wang; PMID 7719938, 20167604, 20974963]
NR3C1 (Glucocorticoid receptor) activates STAT5A [HPRD, SIGNOR, SPIKE; PMID 9528750, 8878484, 16189514]
PAK1 (Serine/threonine-protein kinase PAK 1) acts on STAT5A [REACH, Sparser, iPTMnet, phosphoELM; PMID 12732616, 15642175, 32915198]
PDGFRB (Platelet-derived growth factor receptor beta) activates STAT5A [ACSN, DIP, HPRD, Lit-BM-17, PhosphoPoint, Wang; PMID 17496910, 9484840, 25241761]
PRL (Prolactin) activates STAT5A [REACH, Sparser, Wang; PMID 10358079, 11604235, 19262752]
BMX (Cytoplasmic tyrosine-protein kinase BMX) acts on STAT5A [HPRD, PhosphoPoint, SPIKE; PMID 9373245, 16189514]
CISH (Cytokine-inducible SH2-containing protein) activates (majority of sources) or inhibits STAT5A [KEGG, SignaLink3, Wang; PMID 11713228, 23331499]
FLT3 (Receptor-type tyrosine-protein kinase FLT3) activates STAT5A [KEGG-MEDICUS, SIGNOR, Wang; PMID 17356133, 12796379]
IL2RG (Cytokine receptor common subunit gamma) activates STAT5A [HPRD, SPIKE, Wang; PMID 11418623, 16189514]
PDGFRA (Platelet-derived growth factor receptor alpha) acts on STAT5A [ACSN, HPRD, PhosphoPoint; PMID 17496910, 9484840]
PTPN1 (Tyrosine-protein phosphatase non-receptor type 1) inhibits STAT5A [DEPOD, DOMINO, HPRD, InnateDB, NCI-PID, SIGNOR, SPIKE, Wang; PMID 10993888, 12237455]
SOCS3 (Suppressor of cytokine signaling 3) activates (majority of sources) or inhibits STAT5A [SignaLink3, Wang; PMID 11331873, 23331499]
SYK (Tyrosine-protein kinase SYK) activates STAT5A [HPRD, PhosphoPoint, PhosphoSite, SPIKE, Wang, iPTMnet, phosphoELM; PMID 10825200, 16189514]
THRB (Thyroid hormone receptor beta) activates STAT5A [SignaLink3; PMID 10976919, 23331499]
TSLP (Thymic stromal lymphopoietin) activates STAT5A [HPRD, Wang; PMID 10570284, 11418668]
TYK2 (Non-receptor tyrosine-protein kinase TYK2) activates STAT5A [InnateDB, SignaLink3, Wang; PMID 9872990, 23331499]
ACP1 (Low molecular weight phosphotyrosine protein phosphatase) acts on STAT5A [DEPOD; PMID 14637146]
BCR (Breakpoint cluster region protein) activates STAT5A [Sparser, Wang; PMID 31503360]
CSF2 (Granulocyte-macrophage colony-stimulating factor) activates STAT5A [Sparser, Wang; PMID 23352233]
CSF2RB (Cytokine receptor common subunit beta) activates STAT5A [SPIKE, Wang; PMID 10438956]
DUSP3 (Dual specificity protein phosphatase 3) acts on STAT5A [DEPOD; PMID 17785772]
FER (Tyrosine-protein kinase Fer) activates STAT5A [NCI-PID, Wang; PMID 15504549]
GHR (Growth hormone receptor) activates STAT5A [HPRD, Wang; PMID 8702683]
IFNG (Interferon gamma) activates STAT5A [NCI-PID, Wang; PMID 9454765]
IL4R (Interleukin-4 receptor subunit alpha) activates STAT5A [SIGNOR, Wang; PMID 20824124]
INSR (Insulin receptor) activates STAT5A [Cui2007, HPRD, PhosphoPoint, Wang, iPTMnet; PMID 12456798]
KIT (Mast/stem cell growth factor receptor Kit) activates STAT5A [CancerCellMap, Cui2007, HPRD, InnateDB, NetPath, PhosphoPoint, SPIKE, Wang; PMID 10358045]
MAPK8 (Mitogen-activated protein kinase 8) activates STAT5A [SPIKE; PMID 19737086]
NCOA1 (Nuclear receptor coactivator 1) activates STAT5A [SIGNOR; PMID 12954634]
PDGFD (Platelet-derived growth factor D) activates STAT5A [ACSN, Wang; PMID 17496910]
PLCG1 (1-phosphatidylinositol 4,5-bisphosphate phosphodiesterase gamma-1) activates STAT5A [NCI-PID, Wang; PMID 15702476]
PTEN (Phosphatidylinositol 3,4,5-trisphosphate 3-phosphatase and dual-specificity protein phosphatase PTEN) inhibits STAT5A [SIGNOR; PMID 20596030]
PTPN6 (Tyrosine-protein phosphatase non-receptor type 6) inhibits (majority of sources) or activates STAT5A [Cui2007, SPIKE, Wang; PMID 12220225]
PTPRG (Receptor-type tyrosine-protein phosphatase gamma) activates STAT5A [SIGNOR; PMID 25624455]
SIRT1 (NAD-dependent protein deacetylase sirtuin-1) inhibits STAT5A [SignaLink3; PMID 23980167]
STAP1 (Signal-transducing adaptor protein 1) activates STAT5A [SIGNOR; PMID 10679268]
TEK (Angiopoietin-1 receptor) activates STAT5A [HPRD, PhosphoPoint, Wang; PMID 14726409]
Signalling regulators without a cited paper, each activates STAT5A: ANGPT2, CD40, CD40LG, CXCL12, CXCR4, EBI3, EPO, GH1, HBEGF, IL10RA, IL12A, IL12B, IL12RB1, IL12RB2, IL2, IL22, IL22RA1, IL23A, IL23R, IL27, IL27RA, IL3, IL3RA, IL4, IL5, IL5RA, IL6ST, LEP, MPL, NRG1, PDGFB, PRKCA, PRKCB, PRLR, THPO [Wang]; IL2RA [KEGG, Wang]; JAK1+JAK3 [KEGG-MEDICUS]
Signalling regulators without a cited paper, each acts on STAT5A: AXL, MERTK [PhosphoSite]; HCK [PhosphoSite, iPTMnet]; PTK6 [iPTMnet]
Signalling regulators without a cited paper, each inhibits STAT5A: GPSM3 [KEGG]; PIAS1, PIAS2, PIAS3, PIAS4, SOCS1 [Wang]
ESR1 (Estrogen receptor) induces transcription of STAT5A [ExTRI, HOCOMOCO, PAZAR, RegNetwork, TRED, DoRothEA confidence A; PMID 11682624]
FOXP3 (Forkhead box protein P3) regulates transcription of STAT5A [HTRIdb, KEGG; PMID 20554955]
PGR (Progesterone receptor) induces transcription of STAT5A [GEREDB, KEGG; PMID 10732325]
PPARA (Peroxisome proliferator-activated receptor alpha) induces transcription of STAT5A [TRRUST, DoRothEA confidence D; PMID 21542777]
hsa-miR-222-3p targets the mRNA of STAT5A [miRTarBase, miRecords; PMID 20489169, 24736554]
hsa-let-7b-5p targets the mRNA of STAT5A [miRTarBase; PMID 33005103]
hsa-miR-182* targets the mRNA of STAT5A [ncRDeathDB; PMID 25231457]
hsa-miR-182-5p targets the mRNA of STAT5A [ncRDeathDB; PMID 25231457]
hsa-miR-221 targets the mRNA of STAT5A [miRTarBase; PMID 24736554]
hsa-miR-223-3p targets the mRNA of STAT5A [miRTarBase; PMID 24400121]
Dephosphorylation at Tyr694 by PTPRG [SIGNOR; PMID 25624455]; PTPN1 [SIGNOR; PMID 10993888]; PTPN11 [DEPOD; PMID 10617656]
Phosphorylation at Tyr694 by JAK2 [HPRD, KEA, NCI-PID, PhosphoNetworks, PhosphoSite, REACH, SIGNOR, Sparser, dbPTM, phosphoELM; PMID 11413148, 16497976, 17016520, 17389395, 7925280, 8617237, 11641791, 15256422, 17081983, 15504549, 28676702, 30847297, 9575217, 12529425, 18083107, 19534553]; SRC [BEL-Large-Corpus, HPRD, KEA, NCI-PID, PhosphoSite, REACH, RLIMS-P, SIGNOR, Sparser, phosphoELM; PMID 11413148, 11641791, 17081983, 7925280, 8617237, 15212693, 15702476, 22090359, 31752278]; BTK [HPRD, KEA, PhosphoSite, SIGNOR, phosphoELM; PMID 11413148, 16497976, 17016520, 17389395, 7925280, 8617237, 11641791, 17081983]; LYN [BEL-Large-Corpus, HPRD, KEA, PhosphoSite, phosphoELM; PMID 11413148, 11641791, 17081983, 7925280, 8617237, 15212693]; ERBB4 [SIGNOR, Sparser; PMID 10508857, 15863494]; JAK3 [HPRD, PhosphoSite, SIGNOR, phosphoELM; PMID 18250158, 19088846]; PTPRG [SIGNOR; PMID 25624455]; FLT3 [SIGNOR; PMID 17356133]; PTPN1 [NCI-PID, SIGNOR; PMID 10993888]; SYK [HPRD, PhosphoSite, phosphoELM]; JAK1 [PhosphoSite]; LCK [HPRD, PhosphoSite, phosphoELM]; HCK [PhosphoSite]; MERTK [PhosphoSite]; AXL [PhosphoSite]
Phosphorylation at Ser726 by MAPK3 [KEA, PhosphoNetworks; PMID 9804779]; MAPK1 [KEA, PhosphoNetworks; PMID 9804779]
Phosphorylation at Ser780 by MAPK3 [HPRD, KEA, PhosphoNetworks, PhosphoSite, SIGNOR, phosphoELM; PMID 10194762, 12091337]; MAPK1 [HPRD, KEA, PhosphoNetworks, PhosphoSite, SIGNOR, phosphoELM; PMID 10194762, 12091337]
Binding partners, no direction known: BAG4 [Cui2007, Wang]; BRCA1 [BioGRID, HPRD, SPIKE; PMID 12459499, 26970274, 16713569]; CBL [BioGRID, HPRD, Lit-BM-17; PMID 23533197, 33767425, 12193575, 25814554]; CD247 [HPRD, NetPath, SPIKE, Wang; PMID 9880255, 16189514]; CPAP [HPRD, SPIKE; PMID 12198240, 16713569]; CREBBP [CA1, Cui2007, SPIKE, Wang; PMID 9037008, 9773981, 17145710]; CRK [HPRD, NetPath, SPIKE; PMID 11097834]; CRKL [BioGRID, HINT, HPRD, InnateDB, Lit-BM-17, MPPI, NetPath, SPIKE, Wang; PMID 9657743, 9837784, 9845531, 9872990, 11167825, 10926930, 11097834]; CTLA4 [HPRD, InnateDB; PMID 16476059]; ESR1 [BioGRID, DOMINO, HINT, HPRD, SPIKE; PMID 11682624, 15304355]; ESR2 [HPRD, SPIKE; PMID 11682624, 16189514]; GAB2 [Cui2007, Wang]; GATA3 [KEGG]; IL4R [KEGG]; MAGEA12 [HPRD, SPIKE; PMID 16189514]; NMI [HPRD, Lit-BM-17, NetPath, SPIKE, Wang; PMID 9989503, 16189514, 17085014]; NRIP1 [Cui2007, Wang]; POU2F1 [HPRD, InnateDB; PMID 14645506]; PPIB [HPRD, SPIKE; PMID 11997457, 16713569]; PPP2CA [HPRD, NetPath, SPIKE; PMID 11440634]; PRTFDC1 [HPRD, SPIKE; PMID 16189514]; SHC1 [HPRD, Lit-BM-17; PMID 10996427, 23397142]; STAP2 [DOMINO, HPRD, SPIKE; PMID 15611091]; STAT1 [CancerCellMap, Cui2007, HPRD, InnateDB, NetPath, SPIKE, Wang; PMID 10358045]; STAT3 [HPRD, InnateDB, NetPath, SPIKE, Wang; PMID 9398404]; STAT5A [HINT, HPRD, NetPath; PMID 14704793, 36732620, 9528750, 10358045, 10926930, 11440634, 12393611, 15677474, 9398404, 9880255]; STAT5B [CancerCellMap, Cui2007, HINT, HPRD, InnateDB, NetPath, SPIKE, Wang; PMID 10358045, 33961781, 9398404, 9528750, 10926930, 8702919]; TMEM37 [KEGG]

Intercellular roles and location: intracellular
SIGNOR pathways: Acute Myeloid Leukemia; B-cell activation; Chemokines PDAC; Glucocorticoid receptor Signaling; Leptin Signaling; iCAF signaling in PDAC
NetPath pathways: Advanced glycation end-products (AGE/RAGE); Brain-derived neurotrophic factor (BDNF); Epidermal growth factor receptor (EGFR); Interleukin-2 (IL-2); Interleukin-3 (IL-3); Interleukin-4 (IL-4); Interleukin-5 (IL-5); Interleukin-6 (IL-6); Interleukin-7 (IL-7); Interleukin-9 (IL-9); Kit Receptor; Leptin; Oncostatin-M (OSM); Prolactin; T Cell Receptor (TCR); Thymic stromal lymphopoietin (TSLP); Tumor necrosis factor (TNF) alpha
SignaLink pathways: JAK/STAT; Nuclear hormone receptor; TGF